4-aminobutanoate degradation V (MetaCyc pathway; reactions matched in BKMS-react)

- alcohol dehydrogenase (NADP+) (EC 1.1.1.2) [Homo sapiens AKR1A1, AKR7A3; Mus musculus Akr1a1; Saccharomyces cerevisiae S288C ADH6, ADH7, YPR1; Escherichia coli K-12 ahr, dkgA, dkgB, gpr, yahK, yeaE, yqhD]; aldose reductase (EC 1.1.1.21) [Homo sapiens AKR1B1; Mus musculus Akr1b7, Akr1b8, Akr1b1; Saccharomyces cerevisiae S288C GRE3]; 4-hydroxybutyrate dehydrogenase (EC 1.1.1.61) [Escherichia coli K-12 yihU]; glyoxylate reductase (NADP+) (EC 1.1.1.79) [Homo sapiens GRHPR; Mus musculus Grhpr; Saccharomyces cerevisiae S288C GOR1; Escherichia coli K-12 ghrA, ghrB; Arabidopsis thaliana GLYR1, GLYR2, HPR2, HPR3]; succinate semialdehyde reductase (NADPH) (EC 1.1.1.B47): 4-hydroxybutanoate + NAD+ = succinate semialdehyde + NADH + H+
   note: natural substrates
   ids: KEGG R01644; MetaCyc 4-HYDROXYBUTYRATE-DEHYDROGENASE-RXN; SABIO-RK 1781; BRENDA BR29325
- acetylornithine transaminase (EC 2.6.1.11) [Saccharomyces cerevisiae S288C ARG8; Escherichia coli K-12 argD; Arabidopsis thaliana WIN1; Bacillus subtilis subsp. subtilis str. 168 argD]; beta-alanine—2-oxoglutarate transaminase (EC 2.6.1.120); 4-aminobutyrate-2-oxoglutarate transaminase (EC 2.6.1.19) [Homo sapiens ABAT; Mus musculus Abat; Saccharomyces cerevisiae S288C UGA1; Escherichia coli K-12 gabT, puuE; Bacillus subtilis subsp. subtilis str. 168 gabT]; alanine transaminase (EC 2.6.1.2) [Homo sapiens GPT, GPT2; Mus musculus Gpt, Gpt2; Saccharomyces cerevisiae S288C ALT1; Escherichia coli K-12 alaA, alaC; Arabidopsis thaliana ALAAT1, ALAAT2, GGAT1, GGAT2]; (S)-3-amino-2-methylpropionate transaminase (EC 2.6.1.22) [Homo sapiens ABAT; Mus musculus Abat; Bacillus subtilis subsp. subtilis str. 168 gabT]; diamine transaminase (EC 2.6.1.29) [Escherichia coli K-12 patA]; 5-aminovalerate transaminase (EC 2.6.1.48) [Escherichia coli K-12 gabT]: 4-aminobutanoate + 2-oxoglutarate = succinate semialdehyde + L-glutamate
   note: natural substrates
   ids: KEGG R01648; MetaCyc GABATRANSAM-RXN; SABIO-RK 1785; BRENDA BR47437
- butanoyl-CoA dehydrogenase complex (NAD+, ferredoxin) (EC 1.3.1.109): butanoyl-CoA + 2 NAD+ + 2 reduced ferredoxin [iron-sulfur] cluster = (E)-but-2-enoyl-CoA + 2 NADH + 2 oxidized ferredoxin [iron-sulfur] cluster
   note: natural substrates, generic, protein
   ids: MetaCyc RXN-16834; BRENDA BR53263
- propionate CoA-transferase (EC 2.8.3.1); 5-hydroxypentanoate CoA-transferase (EC 2.8.3.14); acetate CoA-transferase (EC 2.8.3.8) [Escherichia coli K-12 atoA, atoD, ydiF]; butyrate-acetoacetate CoA-transferase (EC 2.8.3.9): butyryl-CoA + acetate = acetyl-CoA + butanoate
   note: natural substrates
   ids: KEGG R01179; MetaCyc R11-RXN; BRENDA BS358809
-  (EC 2.8.3); propionate CoA-transferase (EC 2.8.3.1);  (EC 2.8.3.M6): 4-hydroxybutyrate + acetyl-CoA = acetate + 4-hydroxybutanoyl-CoA
   note: natural substrates
   ids: KEGG R05336; MetaCyc RXN-8889; BRENDA BS425667
- alanine dehydrogenase (EC 1.4.1.1) [Bacillus subtilis subsp. subtilis str. 168 ald]; glutamate synthase (NADH) (EC 1.4.1.14) [Saccharomyces cerevisiae S288C GLT1; Arabidopsis thaliana GLT1]; glutamate dehydrogenase (EC 1.4.1.2) [Saccharomyces cerevisiae S288C GDH2; Bacillus subtilis subsp. subtilis str. 168 rocG, gudB]; aspartate dehydrogenase (EC 1.4.1.21); secondary-alkyl amine dehydrogenase [NAD(P)+] (EC 1.4.1.28); glutamate dehydrogenase [NAD(P)+] (EC 1.4.1.3) [Homo sapiens GLUD1, GLUD2; Mus musculus Glud1; Arabidopsis thaliana GDH1, GDH2, GSH3]; glutamate dehydrogenase (NADP+) (EC 1.4.1.4) [Saccharomyces cerevisiae S288C GDH1, GDH3; Escherichia coli K-12 gdhA]; L-amino-acid dehydrogenase (EC 1.4.1.5): L-glutamate + H2O + NAD+ = 2-oxoglutarate + NH3 + NADH + H+
   note: NADPH (ec 1.4.1.3 and 1.4.1.4, see R00248); natural substrates
   ids: KEGG R00243; MetaCyc GLUTAMATE-DEHYDROGENASE-NADP+-RXN_WOP,GLUTAMATE-DEHYDROGENASE-RXN; SABIO-RK 755; BRENDA BR36868
- 4-hydroxybutanoyl-CoA dehydratase (EC 4.2.1.120): 4-hydroxybutanoyl-CoA = (E)-but-2-enoyl-CoA + H2O
   note: natural substrates
   ids: MetaCyc RXN-8890; BRENDA BR49128
Gene names in square brackets are Swiss-Prot proteins with that EC number.